Organism: Homo sapiens
Source: CORUM
Cell line: in vitro
Purification: affinity technology
Reference: PMID 10523667

Subunits (3):
- CSE1L (chromosome segregation 1 like): Exportin-2
- KPNA3 (karyopherin subunit alpha 3): Importin subunit alpha-4
- RAN (RAN, member RAS oncogene family): GTP-binding nuclear protein Ran

Complex: CSE1L-KPNA3-RAN complex
The the return of importin alpha proteins from the nucleus into the cytoplasm is mediated by the nuclear export factor CSE1L (CAS), which binds to importin alpha proteins preferentially in the presence of RanGTP.
Synonyms: CAS-Importin alpha4-RanGTP complex
Functions: nucleus; cytoplasm; protein export from nucleus
